Organism: Parasynechococcus marenigrum (strain WH8102)

Sub-pathway: GMP from XMP (L-Gln route)
Step 1 of 1: GMP synthase [glutamine-hydrolyzing], gene guaA (SYNW0047), UniProt Q7UA53, EC 6.3.5.2
  XMP + L-glutamine + ATP + H2O = GMP + L-glutamate + AMP + diphosphate + 2 H(+) [RHEA:11680]
  Function: Catalyzes the synthesis of GMP from XMP.
  Evidence for the pathway: by sequence model

Pathway: GMP biosynthesis (purine metabolism) in Parasynechococcus marenigrum (strain WH8102).
